Pathway figure: The activated methyl cycle (AMC) drives the formation of methionine and its subsequent conversion to S-adenosylmethionine (SAM) which is primarily used for the methylation of DNA, RNA, proteins and certain metabolites
Paper: Look who's talking: communication and quorum sensing in the bacterial world. Paul Williams, et al. Philos Trans R Soc Lond B Biol Sci. 2007 Jul 29;362(1483):1119-1134. PMC2435577, F5

Caption: The activated methyl cycle (AMC) drives the formation of methionine and its subsequent conversion to S-adenosylmethionine (SAM) which is primarily used for the methylation of DNA, RNA, proteins and certain metabolites. Donation of the SAM methyl group leads to formation of the toxic metabolite S-adenosylhomocysteine (SAH). SAH is removed by one of two mechanisms involving either one (SAHh) or two enzymes (Pfs and LuxS) to generate homocysteine and complete the AMC cycle. The Pfs/LuxS pathway also leads to the generation of DPD which spontaneously cyclizes to generate the furanones which constitute AI-2.
